Relations of Homo sapiens KCNJ4 in Comparative Toxicogenomics Database, through Pathway Commons
Pathway Commons computed the links between genes from records about chemicals. Many just mean that two genes share a chemical or a treatment in the cited papers.

KCNJ4 has its expression controlled by NOG [PMID 27188386].
KCNJ4 is affected by 5-aza-2'-deoxycytidine [PMID 23300844]; BKM120 [PMID 36139627]; CGP 52608 [PMID 28238834]; N-methyl-4-phenylpyridinium [PMID 24810058, 28801915]; Resveratrol [PMID 23557933]; aflatoxin B1 [PMID 30157460]; atrazine [PMID 22378314]; barium(0) [PMID 12598232]; benzo[a]pyrene [PMID 27901495]; bis(2-ethylhexyl) phthalate [PMID 31163220]; carvedilol; cisplatin [PMID 23300844]; cyclosporin A [PMID 27989131]; dorsomorphin [PMID 27188386]; entinostat [PMID 27188386]; lead(0) [PMID 28903495]; paracetamol [PMID 22230336]; phenylmercury acetate [PMID 26272509, 27188386]; phosphatidylinositol phosphate [PMID 21663737]; silicon dioxide [PMID 25895662]; sotorasib [PMID 36139627]; trametinib [PMID 36139627]; trichostatin A [PMID 24935251]; valproic acid [PMID 23179753, 25979313, 26272509, 27188386].
KCNJ4 is in a complex with RORA.